Pathway figure: NAD+ in Alzheimer’s Disease: Molecular Mechanisms and Systematic Therapeutic Evidence Obtained in vivo
Paper: NAD+ in Alzheimer’s Disease: Molecular Mechanisms and Systematic Therapeutic Evidence Obtained in vivo. Xinshi Wang, et al. Front Cell Dev Biol. 2021;9:668491. PMC8369418, F1
Text mining of the figure suggests these Homo sapiens genes: AFMID, KMO, KYNU, SLC36A4, HAAO, ACMSD, QPRT, SLC22A3, NAPRT, SLC25A51, NMNAT3, NNT, NMNAT2, NRK, NMNAT1, SLC12A8, CD38, SARM1
Text mining of the figure suggests these Mus musculus genes: Fk, Afmid, Kmo, Kynu, Slc36a4, Haao, Acmsd, Qprt, Slc22a3, Naprt, Slc25a51, Nmnat3, Nnt, Nmnat2, nr, Nrk, Nmnat1, Slc12a8, Cd38, Sarm1

Caption: NAD+ biosynthesis pathway and subcellular equilibrium: NAD+ is synthesized via three major pathways, including de novo biosynthesis (also called the kynurenine pathway), the Preiss–Handler pathway, and the salvage pathway. The kynurenine pathway starts with the catabolism of the amino acid Trp that is converted to FK, which is further converted to kynurenine. Kynurenine can be converted to KA and finally QA. In addition, kynurenine can be converted to 3-HK by KMO and further to 3-HAA by KYNU. The next step is performed by 3HAAO to produce ACMS and then converts to QA, which further formulates to NAMN by QPRT and finally to NAD+. NAD+-consuming enzymes include sirtuins, PARPs, cADPRSs, and SARM1. The equilibrium of NAD+ is a balance of synthesis, consumption, and recycling in various subcellular compartments including the cytosol, the nucleus, and the mitochondria. NAD+, nicotinamide adenine dinucleotide; KA, kynurenic acid; 3-HK, 3-hydroxykynurenine.
